Curated chemical-gene interactions, Comparative Toxicogenomics Database (part 1 of 4)
Organism: Homo sapiens

The compound results in increased expression of mRNA:
- AKR1C1, ALDH3A1, ATF3, BBC3, BNIP3, CALML3, CDKN1A, CDKN1C, COL7A1, GJB2, IGFBP6, IL20RB, KLF2, KLF6, KRT13, KRT15, KRT17, MMP1, MMP10, MMP12, MMP13, MMP28, PLCG2, RGS2, S100A6, S100A8, S100A9, SPON2 (PMID 17428261)
- ARHGAP4, ARHGEF2, ITGB4, RHOA, RHOC, THBD (PMID 14630613)
- ALOX5AP, CCL5, COL3A1, MYBPH, MYL5 (PMID 17183729)
- IFNG, IL27, IL4, SOCS3, SOCS7 (PMID 18453621)
- ACTN4, CD2AP, NPHS1, NPHS2 (PMID 16710349)
- CAPN1, HSPA5 (PMID 18664198)
- FDFT1, FDPS (PMID 23386644)
- HMGCR, LDLR (PMID 10357840)
- NFE2L2, NQO1 (PMID 30513525)
- S1PR1, S1PR3 (PMID 18612546)
- ABCA1 (PMID 18270459)
- AFP (PMID 10365819)
- APOA1 (PMID 12048122)
- APOM (PMID 22160096)
- BAX (PMID 17901590)
- BGLAP (PMID 15953866)
- BMP2 (PMID 10814523)
- CASP3 (PMID 21729534)
- CD24 (PMID 18192897)
- CDKN1B (PMID 18337644)
- CDKN2D (PMID 20878096)
- COL1A1 (PMID 17252541)
- CYP2B6 (PMID 15802384)
- CYP3A4 (PMID 12505310)
- DSPP (PMID 19249597)
- F3 (PMID 18841289)
- FASN (PMID 11728391)
- HMOX1 (PMID 20594940)
- NEAT1 (PMID 31311324)
- NOS2 (PMID 19729986)
- NOS3 (PMID 16002570)
- PLAT (PMID 12371961)
- PMAIP1 (PMID 20045437)
- PON1 (PMID 14500290)
- PTGS2 (PMID 19225232)
- TMPRSS2 (PMID 32808185)
- TNFRSF11B (PMID 21431270)
- TP53 (PMID 21199873)
- VEGFA (PMID 18356691)

The compound results in decreased expression of mRNA:
- ANXA3, ARHGAP29, AURKA, AXL, CCN1, CCNA2, CCND1, CDC45, CDC6, CDK1, CDT1, CTNNAL1, DBF4, E2F1, ITGB1, ITGB3BP, ITGBL1, LTB, MAD2L1, MCM4, PCNA, PKMYT1, PRIM1, RACGAP1, RFC5, THBS1, TYMS (PMID 17428261)
- CD27, CTLA4, IL17A, IL21, IL23A, IL2RA, IL4R, RORC (PMID 18453621)
- AKR1C3, KIR2DS2, KLRF1, TRA (PMID 18192897)
- IKBKB, MAP3K14, TRADD, TRAF2 (PMID 17277159)
- CCL2, CXCL8, IL6 (PMID 12117737)
- ICAM1, ITGAL, ITGB2 (PMID 12615677)
- ABCA1, ABCG1 (PMID 19383813)
- CCL5, CCR5 (PMID 17112859)
- TNFRSF4, TNFSF4 (PMID 19589242)
- ACE2 (PMID 32808185)
- AGT (PMID 18475152)
- AGTR1 (PMID 17513949)
- AKT1 (PMID 18031796)
- APOE (PMID 18270459)
- APOM (PMID 21729290)
- BCL2 (PMID 17901590)
- BIRC5 (PMID 20464445)
- CALD1 (PMID 14630613)
- CCR2 (PMID 15781755)
- CD44 (PMID 21199873)
- COL1A1 (PMID 16575855)
- CX3CR1 (PMID 18359719)
- EDN1 (PMID 18390205)
- F3 (PMID 10830219)
- FOS (PMID 16005304)
- IGF1R (PMID 18489904)
- NPC1L1 (PMID 17980884)
- S1PR3 (PMID 18981156)
- SERPINE1 (PMID 17513194)
- SPP1 (PMID 21109955)
- STAT1 (PMID 21268089)
- VCAM1 (PMID 22245985)

The compound results in decreased expression of protein:
- AGER, MMP2, MMP9, MPO, PTGES, PTGS2, RELA (PMID 17038636)
- CCND1, CDK1, CDK2, CDK4 (PMID 20878096)
- BCL2L1, BIRC2, CFLAR (PMID 18521906)
- CCL2, CXCL8, IL6 (PMID 12117737)
- CD40, CD83, CD86 (PMID 16387846)
- AKT1, F3 (PMID 18031796)
- ICAM1, VCAM1 (PMID 21874229)
- ITGB1, TYMS (PMID 17428261)
- TNFRSF4, TNFSF4 (PMID 19589242)
- APOB (PMID 10498134)
- BCL2 (PMID 17901590)
- BIRC5 (PMID 20464445)
- CALD1 (PMID 14630613)
- CCR2 (PMID 15781755)
- CD44 (PMID 21199873)
- CETP (PMID 10519734)
- CRP (PMID 15184351)
- EDN1 (PMID 18390205)
- IGF1R (PMID 18489904)
- IRF4 (PMID 21856936)
- MMP1 (PMID 17303772)
- MYH10 (PMID 16005304)
- PCNA (PMID 18824851)
- SERPINE1 (PMID 16375908)
- VEGFA (PMID 16424782)

The compound results in increased expression of protein:
- HMOX1, HSP90AA1, HSPA4, NOS3, THBD (PMID 16375908)
- BBC3, DNM1L, PMAIP1, TP53 (PMID 20045437)
- CDKN1A, CDKN1B (PMID 17428261)
- TLR2, TLR4 (PMID 16387846)
- APOA1 (PMID 12633795)
- APOM (PMID 22160096)
- BAX (PMID 17901590)
- BCL2 (PMID 17241114)
- BMPR2 (PMID 16297860)
- CASP3 (PMID 15949312)
- CDKN2D (PMID 20878096)
- F3 (PMID 18841289)
- HIF1A (PMID 18356691)
- HMGCR (PMID 23386644)
- HSPA5 (PMID 19253821)
- ITGB4 (PMID 14630613)
- LDLR (PMID 1627634)
- NOS2 (PMID 18463201)
- NQO1 (PMID 30513525)
- PLAT (PMID 12371961)

The compound results in decreased activity of protein:
- MAPK1, MAPK3, RAC1, RAF1 (PMID 19360310)
- CYP1A1, CYP1B1 (PMID 33814510)
- STAT1, STAT3 (PMID 19886038)
- ABCB11 (PMID 20829430)
- AKT1 (PMID 21059805)
- CASP9 (PMID 12438947)
- CYP2C8 (PMID 15601807)
- F2 (PMID 14630613)
- F3 (PMID 10830219)
- HMGCR (PMID 17980884)
- MMP2 (PMID 17158816)
- MMP9 (PMID 15107580)
- NFKB1 (PMID 17038636)
- PDGFB (PMID 8231022)
- PTK2 (PMID 17428261)
- SERPINE1 (PMID 17513194)
- SLCO1B1 (PMID 15616150)
- TNF (PMID 17560598)

The compound results in increased expression of:
- BGLAP, BMP2, FGF2, RUNX2, VEGFA (PMID 20381859)
- FOXP3, IDO1, IL10 (PMID 20491794)
- CDK5, GSK3B (PMID 19461118)
- NOS3, SCARB1 (PMID 18981156)
- DHCR24 (PMID 21987590)
- PLAT (PMID 12753293)

The compound results in increased activity of protein:
- CASP8, CASP9 (PMID 15705602)
- MMP2, MMP9 (PMID 15210533)
- NR1I2, NR1I3 (PMID 15802384)
- CASP3 (PMID 16470222)
- CASP7 (PMID 20427495)
- CAT (PMID 17479860)
- FDFT1 (PMID 8517861)
- HMGCR (PMID 1627634)
- LDLR (PMID 11728391)
- PLAT (PMID 12371961)
- SLC6A4 (PMID 15740995)

The compound results in decreased secretion of protein:
- CXCL8, IL6, TNF (PMID 16387846)
- IL17F, IL21, IL22 (PMID 21856936)
- APOB (PMID 11728391)
- EDN1 (PMID 16375908)
- IL17A (PMID 18453621)
- IL1B (PMID 21910007)
- MMP1 (PMID 17303772)
- SERPINE1 (PMID 21524281)

The compound affects the localization of protein:
- BAX, BBC3, DIABLO, DNM1L, HTRA2, PMAIP1, RAC1, RAC2, RAC3 (PMID 20045437)
- CTTN (PMID 14630613)
- HSF1 (PMID 16375908)
- RHOA (PMID 16740276)

The compound results in increased phosphorylation of protein:
- AKT1, MAPK1, MAPK3 (PMID 20594940)
- CHUK, IKBKB, NFKBIA (PMID 18463201)
- H2AX (PMID 20499237)
- JUN (PMID 17125918)
- MDM2 (PMID 15625077)
- TP53 (PMID 20045437)

The compound affects the expression of mRNA:
- HLA-DQB1, HLA-E, HLA-F (PMID 25811541)
- ALPL, DHCR7 (PMID 28975700)
- CDC25B, ITGB4 (PMID 19110722)
- BMPR2 (PMID 16297860)

The compound results in decreased phosphorylation of protein:
- MAPK1, MAPK3 (PMID 17428261)
- STAT1, STAT3 (PMID 18453621)
- AKT1 (PMID 18031796)
- BAD (PMID 12438947)
- RB1 (PMID 17928568)

The compound results in decreased expression of:
- ABCA1, APOE (PMID 19461118)
- F3 (PMID 12753293)
- IGF1R (PMID 17158816)
- MIR221 (PMID 25517390)
- RAC1 (PMID 17303772)

The compound results in increased secretion of protein:
- IFNG, IL27, IL4 (PMID 18453621)
- BGLAP (PMID 20381859)
- BMP2 (PMID 16470222)
- VEGFA (PMID 18356691)

The compound affects the expression of protein:
- CDC25B, ITGB4 (PMID 19110722)
- IL2RA, TFRC (PMID 16387846)
- SELE (PMID 21994025)

The compound results in decreased localization of protein:
- FOS, JUN, NFKB1, RELA (PMID 12753293)
- FOXO1 (PMID 12438947)

The compound results in increased localization of protein:
- NFKB1, RELA (PMID 18463201)
- NFATC3 (PMID 20369390)
- RHOA (PMID 16005304)
- SREBF1 (PMID 17655842)

The compound results in increased cleavage of protein:
- CASP3, CASP8, CASP9 (PMID 12962723)
- PARP1 (PMID 20045437)

The compound results in decreased expression of protein modified form:
- ICAM1, SELE, VCAM1 (PMID 14602771)

The compound results in decreased prenylation of protein:
- KRAS (PMID 8063617)
- RAP1A (PMID 20018177)
- RHOA (PMID 16005304)

The compound analog results in decreased activity of protein:
- ABCB1, ABCC2 (PMID 15616150)

The compound results in increased stability of mRNA:
- BMPR2 (PMID 16297860)
- HMOX1 (PMID 20594940)

The compound results in decreased expression of protein alternative form:
- CFLAR (PMID 21910007)
- RAP1A (PMID 37956312)

The compound affects the secretion of protein:
- IL6, TNF (PMID 21994025)

The compound results in increased expression of protein modified form:
- MTHFR (PMID 18540024)
- SREBF2 (PMID 20018177)

The compound results in increased nitrosation of protein:
- ABCC3 (PMID 18463201)

The compound results in decreased activity of protein alternative form:
- APP (PMID 17241114)

The compound results in decreased susceptibility to protein:
- CCL2 (PMID 15781755)

The compound affects the expression of:
- MAPT (PMID 19461118)

The compound results in decreased secretion of mRNA:
- MMP1 (PMID 17303772)

The compound results in increased expression of mRNA alternative form:
- NEAT1 (PMID 31311324)

The compound results in decreased localization of protein alternative form:
- NFATC3 (PMID 20369390)

The compound results in decreased geranoylation of protein:
- RAP1A (PMID 25578243)

The compound results in decreased activity of:
- TNF (PMID 15537504)

The compound results in increased expression of mutant form:
- TP53 (PMID 21199873)

Interactions in context:
- ABCB1 alternative form affects the reaction [CYP3A4 polymorphism affects the susceptibility to the compound] (PMID 19802823)
- ABCB1 polymorphism affects the susceptibility to the compound (PMID 16321621, 19891551)
- ABCB1 protein results in increased transport of the compound (PMID 15616150)
- the compound analog inhibits the reaction [ABCB1 protein results in increased transport of calcein AM] (PMID 15616150)
- the compound inhibits the reaction [ABCB11 protein results in increased transport of Taurocholic Acid] (PMID 24014644)
- ABCC2 polymorphism affects the susceptibility to the compound (PMID 22186618)
- ABCC2 protein binds to and results in increased uptake of the compound analog (PMID 23562342)
- the compound analog inhibits the reaction [ABCC2 protein binds to and results in increased uptake of 5(6)-carboxy-2',7'-dichlorofluorescein] (PMID 23562342)
- the compound analog inhibits the reaction [ABCC2 protein results in increased transport of calcein AM] (PMID 15616150)
- artemisinin inhibits the reaction [the compound results in increased nitrosation of ABCC3 protein] (PMID 18463201)
- parthenolide inhibits the reaction [the compound results in increased nitrosation of ABCC3 protein] (PMID 18463201)
- the compound promotes the reaction [Doxorubicin results in increased nitrosation of ABCC3 protein] (PMID 18463201)
- the compound inhibits the reaction [TGFB1 results in increased expression of ACTA2 mRNA] (PMID 15677772)
- the compound inhibits the reaction [Lipopolysaccharides results in increased expression of AGER protein] (PMID 17038636)
- the compound inhibits the reaction [AGT protein results in increased expression of CCL2 mRNA] (PMID 19225232)
- the compound inhibits the reaction [AGT results in increased activity of RAC1 protein] (PMID 17513949)
- the compound promotes the reaction [Glucose promotes the reaction [AGT protein results in increased expression of PTGS2 mRNA]] (PMID 19225232)
- [Valsartan co-treated with the compound] inhibits the reaction [AGT protein results in increased expression of KLF10 mRNA] (PMID 19225232)
- [Valsartan co-treated with the compound] inhibits the reaction [Glucose promotes the reaction [AGT protein results in increased expression of CCL2 mRNA]] (PMID 19225232)
- [Valsartan co-treated with the compound] inhibits the reaction [Glucose promotes the reaction [AGT protein results in increased expression of LIF mRNA]] (PMID 19225232)
- 2-(4-morpholinyl)-8-phenyl-4H-1-benzopyran-4-one inhibits the reaction [Nifedipine promotes the reaction [[Hydrogen Peroxide co-treated with the compound] results in increased phosphorylation of AKT1 protein]] (PMID 20562903)
- 2-(4-morpholinyl)-8-phenyl-4H-1-benzopyran-4-one inhibits the reaction [the compound promotes the reaction [[Nifedipine co-treated with Hydrogen Peroxide] results in increased phosphorylation of AKT1 protein]] (PMID 20562903)
- 2-(4-morpholinyl)-8-phenyl-4H-1-benzopyran-4-one inhibits the reaction [the compound results in increased phosphorylation of and results in increased activity of AKT1 protein] (PMID 12438947)
- 2-(4-morpholinyl)-8-phenyl-4H-1-benzopyran-4-one promotes the reaction [the compound results in decreased phosphorylation of AKT1 protein] (PMID 20464445)
- geranylgeranyl pyrophosphate inhibits the reaction [the compound results in decreased expression of AKT1 mRNA] (PMID 18031796)
- [Hydrogen Peroxide co-treated with the compound] results in increased phosphorylation of AKT1 protein (PMID 20562903)
- Nifedipine promotes the reaction [[Hydrogen Peroxide co-treated with the compound] results in increased phosphorylation of AKT1 protein] (PMID 20562903)
- [the compound co-treated with Metformin] results in decreased phosphorylation of AKT1 protein (PMID 25412314)
- the compound promotes the reaction [2-(4-morpholinyl)-8-phenyl-4H-1-benzopyran-4-one results in decreased phosphorylation of AKT1 protein] (PMID 20464445)
- the compound promotes the reaction [[Hydrogen Peroxide co-treated with Nifedipine] results in increased phosphorylation of AKT1 protein] (PMID 20562903)
- the compound results in increased phosphorylation of and results in increased activity of AKT1 protein (PMID 12438947)
- Wortmannin inhibits the reaction [Nifedipine promotes the reaction [[Hydrogen Peroxide co-treated with the compound] results in increased phosphorylation of AKT1 protein]] (PMID 20562903)
- Wortmannin inhibits the reaction [the compound promotes the reaction [[Nifedipine co-treated with Hydrogen Peroxide] results in increased phosphorylation of AKT1 protein]] (PMID 20562903)
- [Hexachlorocyclohexane co-treated with Aldrin co-treated with Dieldrin co-treated with Endrin co-treated with Dichlorodiphenyl Dichloroethylene co-treated with Dichlorodiphenyldichloroethane co-treated with DDT co-treated with the compound] results in decreased expression of ALK mRNA (PMID 28263720)
- Hydroxychloroquine affects the reaction [the compound affects the expression of ALPL mRNA] (PMID 28975700)
- Homocysteine inhibits the reaction [the compound results in increased expression of APOA1 mRNA] (PMID 18540024)
- Homocysteine inhibits the reaction [the compound results in increased expression of APOA1 protein] (PMID 18540024)
- [Niacin co-treated with Ezetimibe co-treated with the compound] results in increased expression of APOA1 protein (PMID 20152243)
- Niacin promotes the reaction [[the compound co-treated with Ezetimibe] results in increased expression of APOA1 protein] (PMID 18420099)
- [the compound co-treated with Ezetimibe] results in increased expression of APOA1 protein (PMID 18420099)
- the compound results in increased expression of and results in increased secretion of APOA1 protein (PMID 12048122)
- APOB polymorphism affects the susceptibility to the compound (PMID 12901521)
- HMGCR polymorphism promotes the reaction [[LDLR 3' UTR polymorphism affects the susceptibility to the compound] which affects the expression of APOB] (PMID 20413733)
- [LDLR 3' UTR polymorphism affects the susceptibility to the compound] which affects the expression of APOB (PMID 20413733)
- [Niacin co-treated with the compound] results in decreased expression of APOB protein (PMID 18471454)
- APOE polymorphism affects the susceptibility to the compound (PMID 11849659, 12901521)
- T0901317 inhibits the reaction [the compound results in increased expression of APOM mRNA] (PMID 22160096)
- T0901317 inhibits the reaction [the compound results in increased expression of APOM protein] (PMID 22160096)
- Ursodeoxycholic Acid inhibits the reaction [the compound results in increased expression of APOM mRNA] (PMID 22160096)
- Ursodeoxycholic Acid inhibits the reaction [the compound results in increased expression of APOM protein] (PMID 22160096)
- oblimersen inhibits the reaction [the compound results in decreased activity of APP protein alternative form] (PMID 17241114)
- the compound inhibits the reaction [APP protein alternative form results in decreased expression of CASP3 protein] (PMID 17241114)
- the compound inhibits the reaction [APP protein alternative form results in increased activity of CASP3 protein] (PMID 17241114)
- the compound results in increased phosphorylation of and results in increased activity of ATM protein (PMID 20499237)
- 2-(4-morpholinyl)-8-phenyl-4H-1-benzopyran-4-one inhibits the reaction [the compound results in decreased phosphorylation of BAD protein] (PMID 12438947)
- Mevalonic Acid inhibits the reaction [the compound results in increased expression of BBC3 protein] (PMID 20045437)
- pifithrin inhibits the reaction [the compound results in increased expression of BBC3 mRNA] (PMID 20045437)
- pifithrin inhibits the reaction [the compound results in increased expression of BBC3 protein] (PMID 20045437)
- geranylgeranyl pyrophosphate inhibits the reaction [the compound results in decreased expression of BCL2 mRNA] (PMID 18031796)
- the compound inhibits the reaction [TNF protein results in increased expression of BCL2 protein] (PMID 17277159)
- the compound promotes the reaction [NFATC3 protein binds to BCL2 promoter] (PMID 20369390)
- the compound inhibits the reaction [TNF protein results in increased expression of BCL2L1 protein] (PMID 17277159)
- [Hexachlorocyclohexane co-treated with Aldrin co-treated with Dieldrin co-treated with Endrin co-treated with Dichlorodiphenyl Dichloroethylene co-treated with Dichlorodiphenyldichloroethane co-treated with DDT co-treated with the compound] results in decreased expression of BHLHA15 mRNA (PMID 28263720)
- the compound inhibits the reaction [Homocysteine results in decreased expression of BIRC2 mRNA] (PMID 19343037)
- the compound inhibits the reaction [Homocysteine results in decreased expression of BIRC2 protein] (PMID 19343037)
- the compound inhibits the reaction [TNF protein results in increased expression of BIRC2 protein] (PMID 17277159)
- the compound inhibits the reaction [Homocysteine results in decreased expression of BIRC3 mRNA] (PMID 19343037)
- the compound inhibits the reaction [Homocysteine results in decreased expression of BIRC3 protein] (PMID 19343037)
- the compound inhibits the reaction [TNF protein results in increased expression of BIRC3 protein] (PMID 17277159)
- 2-(4-morpholinyl)-8-phenyl-4H-1-benzopyran-4-one promotes the reaction [the compound results in decreased expression of BIRC5 protein] (PMID 20464445)
- the compound inhibits the reaction [TNF protein results in increased expression of BIRC5 protein] (PMID 17277159)
- the compound promotes the reaction [2-(4-morpholinyl)-8-phenyl-4H-1-benzopyran-4-one results in decreased expression of BIRC5 protein] (PMID 20464445)
- Mevalonic Acid inhibits the reaction [the compound results in increased expression of BMP2 mRNA] (PMID 10814523)
- the compound results in increased cleavage of and results in increased activity of CASP12 protein (PMID 19253821)
- geranylgeranyl pyrophosphate inhibits the reaction [the compound results in increased activity of CASP3 protein] (PMID 16470222)
- Mevalonic Acid inhibits the reaction [the compound results in increased activity of CASP3 protein] (PMID 16470222, 17428261, 20427495)
- Mevalonic Acid inhibits the reaction [the compound results in increased expression of CASP3 protein] (PMID 15949312)
- the compound inhibits the reaction [Coal Ash results in increased expression of CASP3 protein modified form] (PMID 26773838)
- the compound inhibits the reaction [Homocysteine results in increased activity of CASP3 protein] (PMID 19343037)
- the compound results in increased cleavage of and results in increased activity of CASP3 protein (PMID 15200425, 19253821, 20045437)
- the compound results in increased cleavage of and results in increased activity of CASP6 protein (PMID 19253821)
- Mevalonic Acid inhibits the reaction [the compound results in increased activity of CASP7 protein] (PMID 20427495)
- Mevalonic Acid inhibits the reaction [the compound results in increased cleavage of CASP7 protein] (PMID 20045437)
- the compound results in increased cleavage of and results in increased activity of CASP7 protein (PMID 19253821, 20045437)
- the compound results in increased cleavage of and results in increased activity of CASP8 protein (PMID 21910007)
- 2-(4-morpholinyl)-8-phenyl-4H-1-benzopyran-4-one inhibits the reaction [the compound results in decreased activity of CASP9 protein] (PMID 12438947)
- DIABLO protein promotes the reaction [the compound results in increased activity of CASP9 protein] (PMID 20045437)
- Mevalonic Acid inhibits the reaction [the compound results in increased cleavage of CASP9 protein] (PMID 20045437)
- the compound results in increased cleavage of and results in increased activity of CASP9 protein (PMID 19253821, 20045437, 21910007)
- the compound inhibits the reaction [Glucose results in decreased expression of CAV1 mRNA] (PMID 19816600)
- Mevalonic Acid inhibits the reaction [the compound inhibits the reaction [IFNG results in increased expression of CCL2 mRNA]] (PMID 16321392)
- Mevalonic Acid inhibits the reaction [the compound inhibits the reaction [TNF results in increased expression of CCL2 mRNA]] (PMID 12117737, 16321392)
- Mevalonic Acid inhibits the reaction [the compound results in decreased expression of CCL2 mRNA] (PMID 12117737)
- [the compound co-treated with Ramipril] results in decreased expression of CCL2 protein (PMID 15184351)
- the compound inhibits the reaction [IFNG results in increased expression of CCL2 mRNA] (PMID 16321392, 21268089)
- the compound inhibits the reaction [IFNG results in increased secretion of CCL2 protein] (PMID 16321392)
- the compound inhibits the reaction [Lipopolysaccharides results in increased expression of CCL2 protein] (PMID 15824212, 16443229)
- the compound inhibits the reaction [TNF results in increased expression of CCL2 mRNA] (PMID 12117737, 16321392)
- the compound inhibits the reaction [TNF results in increased secretion of CCL2 protein] (PMID 16321392)
- the compound results in decreased expression of and results in decreased secretion of CCL2 protein (PMID 12117737)
- Mevalonic Acid inhibits the reaction [the compound inhibits the reaction [IFNG results in increased expression of CCL3 mRNA]] (PMID 16321392)
- the compound inhibits the reaction [IFNG results in increased secretion of CCL3 mRNA] (PMID 16321392)
- Mevalonic Acid inhibits the reaction [the compound inhibits the reaction [IFNG results in increased expression of CCL4 mRNA]] (PMID 16321392)
- Mevalonic Acid inhibits the reaction [the compound inhibits the reaction [TNF results in increased expression of CCL4 mRNA]] (PMID 16321392)
- the compound inhibits the reaction [IFNG results in increased secretion of CCL4 mRNA] (PMID 16321392)
- the compound inhibits the reaction [TNF results in increased secretion of CCL4 mRNA] (PMID 16321392)
- the compound inhibits the reaction [CCN1 results in increased expression of IL1B] (PMID 20191585)
- the compound inhibits the reaction [CCN1 results in increased expression of OSM] (PMID 20191585)
- the compound inhibits the reaction [CCN1 results in increased expression of TNF] (PMID 20191585)
- the compound inhibits the reaction [OSM results in increased expression of CCN1 mRNA] (PMID 20191585)
- geranylgeranyl pyrophosphate inhibits the reaction [the compound inhibits the reaction [TGFB1 results in increased expression of CCN2 mRNA]] (PMID 15298857)
- the compound inhibits the reaction [TGFB1 results in increased expression of CCN2 mRNA] (PMID 15298857, 15677772)
- the compound inhibits the reaction [TGFB1 results in increased expression of CCN2 protein] (PMID 15298857, 15677772)
- the compound inhibits the reaction [TNF protein results in increased expression of CCND1 protein] (PMID 17277159)
- Mevalonic Acid inhibits the reaction [the compound inhibits the reaction [IFNG results in increased expression of CCR1 mRNA]] (PMID 16321392)
- the compound inhibits the reaction [IFNG results in increased expression of CCR1 mRNA] (PMID 16321392)
- [2-chloro-5-nitrobenzanilide binds to and results in decreased activity of PPARG protein] inhibits the reaction [the compound results in decreased expression of CCR2 mRNA] (PMID 15781755)
- [2-chloro-5-nitrobenzanilide binds to and results in decreased activity of PPARG protein] inhibits the reaction [the compound results in decreased expression of CCR2 protein] (PMID 15781755)
- Mevalonic Acid inhibits the reaction [the compound inhibits the reaction [IFNG results in increased expression of CCR2 mRNA]] (PMID 16321392)
- the compound inhibits the reaction [IFNG results in increased expression of CCR2 mRNA] (PMID 16321392)
- Mevalonic Acid inhibits the reaction [the compound inhibits the reaction [TNF results in increased expression of CCR4 mRNA]] (PMID 16321392)
- the compound inhibits the reaction [IFNG results in increased expression of CCR4 mRNA] (PMID 16321392)
- the compound inhibits the reaction [TNF results in increased expression of CCR4 mRNA] (PMID 16321392)
- Mevalonic Acid inhibits the reaction [the compound inhibits the reaction [IFNG results in increased expression of CCR5 mRNA]] (PMID 16321392)
- the compound inhibits the reaction [IFNG results in increased expression of CCR5 mRNA] (PMID 16321392)
- Mevalonic Acid inhibits the reaction [the compound inhibits the reaction [CD40LG results in increased expression of VCAM1 mRNA]] (PMID 18269829)
- the compound inhibits the reaction [CD40LG results in increased expression of VCAM1 mRNA] (PMID 18269829)
- Mevalonic Acid inhibits the reaction [the compound results in decreased expression of CD44 protein] (PMID 21199873)
- the compound promotes the reaction [TP53 protein binds to CD44 promoter] (PMID 21199873)
- [the compound results in decreased degradation of CDKN1A protein] which results in decreased activity of CDK2 protein (PMID 17928568)
- [the compound results in decreased degradation of CDKN1B protein] which results in decreased activity of CDK2 protein (PMID 17928568)
- geranylgeranyl pyrophosphate inhibits the reaction [the compound results in increased expression of CDKN1A protein] (PMID 18625202)
- the compound inhibits the reaction [Fluorouracil results in decreased degradation of CDKN1A protein] (PMID 15625077)
- the compound inhibits the reaction [CEBPZ binds to COL1A1 promoter] (PMID 16575855)
- the compound inhibits the reaction [CES1 protein results in increased hydrolysis of remdesivir] (PMID 34774545)
- CETP polymorphism affects the susceptibility to the compound (PMID 16038892, 17931083)
- [CETP polymorphism affects the susceptibility to the compound] which affects the abundance of Cholesterol, HDL (PMID 17931083)
- [CETP polymorphism affects the susceptibility to the compound] which affects the abundance of Triglycerides (PMID 17931083)
- the compound inhibits the reaction [TNF protein results in increased expression of CFLAR protein] (PMID 17277159)
- the compound inhibits the reaction [ITGAL affects the susceptibility to and affects the activity of CHAT protein] (PMID 16828882)
- the compound inhibits the reaction [ITGAL affects the susceptibility to and affects the expression of CHAT mRNA] (PMID 16828882)
- the compound inhibits the reaction [ITGAL affects the susceptibility to and affects the expression of CHRM5 mRNA] (PMID 16828882)
- artemisinin inhibits the reaction [the compound results in increased phosphorylation of CHUK protein] (PMID 18463201)
- parthenolide inhibits the reaction [the compound results in increased phosphorylation of CHUK protein] (PMID 18463201)
- the compound promotes the reaction [Doxorubicin results in increased phosphorylation of CHUK protein] (PMID 18463201)
- the compound inhibits the reaction [IFNG results in increased expression of CIITA protein] (PMID 11219190)
- [Clarithromycin co-treated with the compound] results in increased expression of CKM protein (PMID 19252767)
- COL13A1 SNP results in decreased susceptibility to the compound (PMID 21483694)
- geranylgeranyl pyrophosphate inhibits the reaction [the compound results in decreased expression of COL1A1 mRNA] (PMID 16575855)
- Mevalonic Acid inhibits the reaction [the compound results in decreased expression of COL1A1 mRNA] (PMID 16575855)
- the compound inhibits the reaction [SP1 binds to COL1A1 promoter] (PMID 16575855)
- the compound inhibits the reaction [OSM results in increased phosphorylation of CREB1 protein] (PMID 20191585)
- [Ezetimibe co-treated with the compound] results in decreased expression of CRP protein (PMID 20152243)
- geranylgeranyl pyrophosphate inhibits the reaction [the compound inhibits the reaction [CRP results in increased expression of RETN mRNA]] (PMID 18023360)
- geranylgeranyl pyrophosphate inhibits the reaction [the compound inhibits the reaction [CRP results in increased secretion of RETN protein]] (PMID 18023360)
- Mevalonic Acid inhibits the reaction [the compound inhibits the reaction [CRP results in increased expression of RETN mRNA]] (PMID 18023360)
- Mevalonic Acid inhibits the reaction [the compound inhibits the reaction [CRP results in increased secretion of RETN protein]] (PMID 18023360)
- [the compound co-treated with Ezetimibe] promotes the reaction [Niacin results in decreased expression of CRP protein] (PMID 18420099)
- the compound inhibits the reaction [CRP results in increased expression of RETN mRNA] (PMID 18023360)
- the compound inhibits the reaction [CRP results in increased secretion of RETN protein] (PMID 18023360)
- the compound inhibits the reaction [[Ethinyl Estradiol co-treated with Desogestrel] results in increased expression of CRP protein] (PMID 17105841)

Compound: Simvastatin (MeSH D019821)
